GLA mutation, migalastat amenable
KEGG variant 2717v2, Homo sapiens
Type: 
Gene: GLA  galactosidase alpha

## Variations
  mutation L300P; ClinVar: 92569; dbSNP: rs398123223

## Networks
  Sphingolipid degradation (nt06014)

## Diseases
  Fabry disease (H00125)

## Drugs that target it
  Migalastat (DG02691): D05031<JP/US>

## References
  Wu X et al. A pharmacogenetic approach to identify mutant forms of alpha-galactosidase A that respond to a pharmacological chaperone for Fabry disease. Hum Mutat 32:965-77 (2011) PMID:21598360
